Organism: Mus musculus
Source: PhosphoSitePlus regulatory sites

Modified sites with a known effect (1):
- T70 phosphorylation: GRRIRELtAVVQKRF | domain KH_2 | function: protein stabilization; molecular association, regulation; ubiquitination | process: chromatin organization, altered; apoptosis, inhibited | protein binding: CHIP (disrupted); HSP70 (disrupted) | note: phosphorylated T70 induces stability, condensed chromatin | PMID 30213050

Protein: Rps3 (ribosomal protein S3)
Protein type: Apoptosis; EC 4.2.99.18; RNA-binding; Ribosomal; Translation
UniProt: P62908
